MNXR170381: reaction in the MetaNetX namespace

Reaction: (2E)-butenoyl-[ACP] (MNXM1091238) + NADH (MNXM10) = butanoyl-[ACP] (MNXM1091239) + NAD(+) (MNXM8)
Not balanced or not checked.
Compounds:
- (2E)-butenoyl-[ACP] (MNXM1091238; rheaG:9627)
- NADH (MNXM10; chebi:57945), C21H27N7O14P2, charge -2, SMILES NC(=O)C1=CN([C@@H]2O[C@H](COP(=O)([O-])OP(=O)([O-])OC[C@H]3O[C@@H](N4C=NC5=C4N=CN=C5N)[C@H](O)[C@@H]3O)[C@@H](O)[C@H]2O)C=CC1
- butanoyl-[ACP] (MNXM1091239; rheaG:9628)
- NAD(+) (MNXM8; chebi:57540), C21H26N7O14P2, charge -1, SMILES NC(=O)C1=CC=C[N+]([C@@H]2O[C@H](COP(=O)([O-])OP(=O)([O-])OC[C@H]3O[C@@H](N4C=NC5=C4N=CN=C5N)[C@H](O)[C@@H]3O)[C@@H](O)[C@H]2O)=C1

The same reaction in each source database:
- Rhea 54868: (2E)-butenoyl-[ACP] + NADH + H(+) = butanoyl-[ACP] + NAD(+)
